MIY2 (SGD:S000006112)
GO-CAM causal activity model. Organism: Saccharomyces cerevisiae S288C.

Annotated activities:
- MIY2 has K48-linked deubiquitinase activity; part of protein K48-linked deubiquitination [direct assay: PMID 27292798]
- MIY2 acts causally upstream of or within cellular response to pheromone (occurs in plasma membrane; occurs in nuclear envelope) [mutant phenotype: PMID 39798877]
- MIY2 acts in protein K48-linked deubiquitination [direct assay: PMID 27292798]
Other statements:
- MIY2 (located in cell periphery) [high throughput direct assay: PMID 26928762]
- MIY2 (located in cytoplasm) [high throughput direct assay: PMID 14562095]
- MIY2 (located in endoplasmic reticulum) [high throughput direct assay: PMID 26928762]